# RCHY1 (ring finger and CHY zinc finger domain containing 1)

Organism: Homo sapiens
Source: CollecTRI2
Regulator class: candidate transcription cofactor
Content: signed links from curated resources and from text mining of abstracts (ExTRI2); counts in brackets are statements of an increase or a decrease

Activated targets (4):
- MMP9 (matrix metallopeptidase 9): ExTRI2; PMID 35366056
- MMP2 (matrix metallopeptidase 2): ExTRI2; PMID 35366056
- MYC (MYC proto-oncogene, bHLH transcription factor): ExTRI2 (2 up, 1 down); PMID 22125490, 28191284, 22673504, 34091597
- NPAS3 (neuronal PAS domain protein 3): ExTRI2; PMID 24218632

Repressed targets (13):
- HDAC2 (histone deacetylase 2): ExTRI2 (1 up, 4 down); PMID 31630802
- TP73 (tumor protein p73): ExTRI2 (1 up, 6 down); PMID 34520394, 22673504, 21852228, 21994467, 33569599
- CDKN1A (cyclin dependent kinase inhibitor 1A): ExTRI2 (0 up, 3 down); PMID 23159636, 30888162
- HDAC1 (histone deacetylase 1): ExTRI2; PMID 16914734
- TP53 (tumor protein p53): ExTRI2 (1 up, 16 down); PMID 22125490, 22673504, 21622095, 35366056, 20333547, 23436247, 15547185, 23159636 and 15 more
- CHEK2 (checkpoint kinase 2): ExTRI2; PMID 23449389
- CDKN1B (cyclin dependent kinase inhibitor 1B): ExTRI2 (0 up, 3 down); PMID 18006823
- DDX21 (DExD-box helicase 21): ExTRI2; PMID 37579947
- YAP1 (Yes1 associated transcriptional regulator): ExTRI2 (0 up, 2 down); PMID 31496812
- ELAVL1 (ELAV like RNA binding protein 1): ExTRI2; PMID 34091597
- TBXAS1 (thromboxane A synthase 1): ExTRI2; PMID 25848801
- KLK3 (kallikrein related peptidase 3): ExTRI2; PMID 17721809
- ITCH (itchy E3 ubiquitin protein ligase): ExTRI2 (0 up, 2 down); PMID 33569599

Targets with no sign in the literature, given a negative sign by the database's default rules (5):
- DCTN6 (dynactin subunit 6): ExTRI2; PMID 33968945
- GORAB (golgin, RAB6 interacting): ExTRI2; PMID 20849854
- NOD2 (nucleotide binding oligomerization domain containing 2): ExTRI2; PMID 16278823
- RBMS3 (RNA binding motif single stranded interacting protein 3): ExTRI2; PMID 34091597
- TP63 (tumor protein p63): ExTRI2; PMID 23235527
